Equation: N-terminal L-methionyl-L-leucyl-[protein] + acetyl-CoA = N-terminal N(alpha)-acetyl-L-methionyl-L-leucyl-[protein] + CoA + H(+)
Participants:
- N-terminal L-methionyl-L-leucyl-[protein]: GENERIC:12711; reactive part N-terminal L-methionyl-L-leucyl residue (CHEBI:133377)
- acetyl-CoA [acetyl-CoA(4−)]: CHEBI:57288; formula C23H34N7O17P3S, charge -4; SMILES CC(=O)SCCNC(=O)CCNC(=O)[C@H](O)C(C)(C)COP(=O)([O-])OP(=O)([O-])OC[C@H]1O[C@@H](n2cnc3c(N)ncnc32)[C@H](O)[C@@H]1OP(=O)([O-])[O-]
- N-terminal N(alpha)-acetyl-L-methionyl-L-leucyl-[protein]: GENERIC:12712; reactive part N-terminal N(alpha)-acetyl-L-methionyl-L-leucine residue (CHEBI:133378)
- CoA [coenzyme A(4−)]: CHEBI:57287; formula C21H32N7O16P3S, charge -4; SMILES CC(C)(COP(=O)([O-])OP(=O)([O-])OC[C@H]1O[C@@H](n2cnc3c(N)ncnc32)[C@H](O)[C@@H]1OP(=O)([O-])[O-])[C@@H](O)C(=O)NCCC(=O)NCCS
- H(+) [hydron]: CHEBI:15378; formula H, charge 1; SMILES [H+]
Reaction SMILES (left to right): *C(=O)[C@H](CC(C)C)NC(=O)[C@@H]([NH3+])CCSC.CC(=O)SCCNC(=O)CCNC(=O)[C@H](O)C(C)(C)COP(=O)([O-])OP(=O)([O-])OC[C@H]1O[C@@H](N2C=NC3=C2N=CN=C3N)[C@H](O)[C@@H]1OP(=O)([O-])[O-]>>*C(=O)[C@H](CC(C)C)NC(=O)[C@H](CCSC)NC(C)=O.CC(C)(COP(=O)([O-])OP(=O)([O-])OC[C@H]1O[C@@H](N2C=NC3=C2N=CN=C3N)[C@H](O)[C@@H]1OP(=O)([O-])[O-])[C@@H](O)C(=O)NCCC(=O)NCCS.[H+]
Status: approved, chemically balanced.
Specific form of: N-terminal L-methionyl-[protein] + acetyl-CoA = N-terminal N(alpha)-acetyl-L-methionyl-[protein] + CoA + H(+) (RHEA:75239)

Enzymes curated in Swiss-Prot (20 proteins, 15 organisms):
- Homo sapiens (Human): NAA30 (Q147X3; experimental; PMID:19398576, PMID:37891180); NAA50 (Q9GZZ1; experimental; PMID:19744929, PMID:21900231, PMID:22311970, PMID:27484799)
- Mycobacterium tuberculosis (strain ATCC 25618 / H37Rv): rimI (I6YG32; experimental; PMID:27353550)
- Saccharolobus solfataricus (strain ATCC 35092 / DSM 1617 / JCM 11322 / P2) (Sulfolobus solfataricus): ard1 (Q980R9; experimental; PMID:17511810, PMID:23959863)
- Saccharomyces cerevisiae (strain ATCC 204508 / S288c) (Baker's yeast): MAK3 (Q03503; by similarity); NAT5 (Q08689; experimental; PMID:25886145)
- Arabidopsis thaliana (Mouse-ear cress): MAK3 (O80438; curator inference; PMID:12897255)
- Bos taurus (Bovine): NAA50 (Q0IIJ0; by similarity)
- Danio rerio (Zebrafish) (Brachydanio rerio): naa50 (Q6DBY2; by similarity)
- Drosophila melanogaster (Fruit fly): Naa30A (Q95RC0; by similarity); san (Q9NHD5; by similarity)
- Mus musculus (Mouse): Naa50 (Q6PGB6; by similarity); Naa30 (Q8CES0; by similarity)
- Pongo abelii (Sumatran orangutan) (Pongo pygmaeus abelii): NAA50 (Q5RF28; by similarity)
- Schizosaccharomyces pombe (strain 972 / ATCC 24843) (Fission yeast): naa30 (O74311; by similarity)
- Sulfolobus acidocaldarius (strain ATCC 33909 / DSM 639 / JCM 8929 / NBRC 15157 / NCIMB 11770): Saci_0459 (Q4JBG0; by similarity)
- Sulfurisphaera tokodaii (strain DSM 16993 / JCM 10545 / NBRC 100140 / 7) (Sulfolobus tokodaii): STK_02580 (Q976C3; by similarity)
- Xenopus laevis (African clawed frog): naa30 (Q0IHH1; by similarity); naa50 (Q6GP53; by similarity)
- Xenopus tropicalis (Western clawed frog) (Silurana tropicalis): naa50 (Q5XGA9; by similarity)

Literature: PMID:12897255, PMID:11274203, PMID:12890471, PMID:19398576, PMID:16484612, PMID:27353550

Enzyme classification: EC 2.3.1.256, N-terminal methionine N(alpha)-acetyltransferase NatC; EC 2.3.1.258, N-terminal methionine N(alpha)-acetyltransferase NatE
Gene Ontology function: GO:0120518 protein N-terminal-methionine acetyltransferase activity
Cross-references: MetaCyc RXN-17854
Rhea entry RHEA:50520.
